(+)-secoisolariciresinol diglucoside biosynthesis

Organisms with evidence: Linum usitatissimum
Source: PlantCyc 17.0

Identifier: PWY-7487
Pathway class: Glycosylation; Lignan Biosynthesis
Linked pathways: (+)-secoisolariciresinol -> matairesinol biosynthesis
Expected taxonomic range: Magnoliopsida
References: PMID 19779640, 20003621, 22568875, 17870138, 18248594, 1956133, 21443631, 16415215, 24429845, 12162547, 15949826, 20514607, 24678929

Summary:
Secoisolariciresinol diglucoside is an lignan glucoside mainly found in flax (Linum usutatissimum) or more specifically in flax seeds [PMID 19779640]. This lignan diglucoside is associated with numerous health benefits for humans due to its influence on hormone balance, antioxidant activity and effects on the activity of certain enzymes involved in lipid and glucose metabolism [PMID 20003621]. It is also a precursor to diversified lignans, e.g. the phytoestrogen enterolactol [PMID 24429845]. Glucosylation represents one of the key modifications in the biosynthesis of secondary metabolites and is often catalyzed by UDP-glucose dependent glucosyltransferases (UGT's) [PMID 21443631] which belong to the family 1 of the superfamily of glycosyltransferases [PMID 16415215]. The genome of flax appears to host about 137 UGT's [PMID 22568875] but only comparably few have been characterized and their molecular function confirmed (see podophyllotoxin glucosides metabolism, [PMID 17870138]; sesaminol glucoside biosynthesis, [PMID 18248594, 19561332]). The (+)-secoisolariciresinol diglucoside differs from other lignan di-, and triglucosides, for instance (+)-sesaminol 2-O-β-D-gentiobioside and (+)-sesaminol 2-O-β-D-gentiotrioside (see sesaminol glucoside biosynthesis) in structure and biosynthetic genesis. Whereas the sesaminol di- and triglucoside originate from (+)-pinoresinol (see matairesinol biosynthesis) via (+)-sesamin (see sesamin biosynthesis), (+)-secoisolariciresinol diglucoside stems from the (-) enatiomer, i.e. (-)-pinoresinol of the matairesinol biosynthesis pathway. Lignans show a high diversity, their biosynthesis is often enantiomer-specific [PMID 15949826, 20514607] and even differ between the various organs of a plant [PMID 12162547]. The formation of (+)-secoisolariciresinol diglucoside is realized by the consecutive glucosylation via (+)-secoisolariciresinol monoglucoside which is catalyzed in flax by the (+)-secoisolariciresinol glucosyltransferase [PMID 24678929].

Reactions in order:
1. (+)-secoisolariciresinol + UDP-α-D-glucose => (+)-secoisolariciresinol monoglucoside + UDP + H+ (EC 2.4.1; RXN-15442)
   enzyme: (+)-secoisolariciresinol glucosyltransferase [Linum usitatissimum], encoded by UGT74S1; activated by sodium chloride; evidence: PMID 24678929. Note: The cDNA encoding a (+)-secoisolariciresinol glucosyltransferase (UGT74S1) was identified in seeds of Linum usitatissimum, cloned, recombinant expressed and purified in E. coli and biochemically characterized. It could be shown that the UDP-glucose dependent (+)-secoisolariciresinol glucosyltransferase could catalyze the sequential glucosylation of (+)-secoisolariciresinol to form (+)-secoisolariciresinol monoglucoside and finally (+)-secoisolariciresinol diglucoside. UGT74S1 was mostly expressed in flax seeds following a bell shaped transcription curve peaking at 16 days after anthesis whereas only negligible expression was noticed in leaf or stem tissues. It appears that UGT74S1 is expressed in coordination with other genes involved in (+)-secoisolariciresinol diglucoside (SDG) biosynthesis and coincides with the accumulation of SDG. UGT74S1 possessed the typical PSPG motif and two peptide sequences characteristic for β-group glucosyltransferases.
2. (+)-secoisolariciresinol monoglucoside + UDP-α-D-glucose => (+)-secoisolariciresinol diglucoside + UDP + H+ (EC 2.4.1; RXN-15443)
   enzyme: (+)-secoisolariciresinol monoglucoside glucosyltransferase [Linum usitatissimum], encoded by UGT74S1; activated by sodium chloride; evidence: PMID 24678929. Note: The cDNA encoding a (+)-secoisolariciresinol glucosyltransferase (UGT74S1) was identified in seeds of Linum usitatissimum, cloned, recombinant expressed and purified in E. coli and biochemically characterized. It could be shown that the UDP-glucose dependent (+)-secoisolariciresinol glucosyltransferase could catalyze the sequential glucosylation of (+)-secoisolariciresinol to form (+)-secoisolariciresinol monoglucoside and finally (+)-secoisolariciresinol diglucoside. UGT74S1 was mostly expressed in flax seeds following a bell shaped transcription curve peaking at 16 days after anthesis whereas only negligible expression was noticed in leaf or stem tissues. It appears that UGT74S1 is expressed in coordination with other genes involved in (+)-secoisolariciresinol diglucoside (SDG) biosynthesis and coincides with the accumulation of SDG. UGT74S1 possessed the typical PSPG motif and two peptide sequences characteristic for β-group glucosyltransferases.

Genes (1): UGT74S1
